Curated chemical-gene interactions, Comparative Toxicogenomics Database (part 1 of 3)
Organism: Homo sapiens

The compound results in increased expression of mRNA:
- ADGRG1, ASCL1, B3GNT2, BHLHE40, CD44, CDK18, CDK19, CLIC3, CPM, DAB2, EFNB2, ELF3, ETNK1, FARP1, GBE1, GGA2, IER3, KBTBD2, KLC1, KRT13, LASP1, LSS, LTBP1, MSH2, NIBAN1, OAZ3, PCYOX1, PGRMC1, PKIA, PRPS1, PTPRG, RAB30, RGS3, SDC1, SERPINA1, SHANK2, SLC25A1, SOCS1, SRD5A1, STAG1, TASOR, TM7SF2, UPF1, WNT4, YWHAZ, ZNF185 (PMID 16849584)
- ATF3, CCN1, CCN2, CEBPD, DDIT3, DDIT4, DUSP1, DUSP4, DUSP5, EDN1, EDN2, EGR1, ERRFI1, FOSB, IER2, ITPRIP, JUN, MT1A, MT1F, MT1G, MT1X, MT2A, NFKBIA, NR4A2, PPP1R15A, PTGER4, RASD1, RGS16, RND1, TNF, TNFAIP3, TUFT1, ZFP36 (PMID 19153601)
- AHRR, CALCR, CDK1, CYP1A1, CYP1B1, DRD1, FRK, ME1, MYBL1, PCDH8, PDZK1, RASGRP1, RHOBTB1, SELL, SEMA3C, SLC7A5, TCF7L2, VIPR1 (PMID 19901195)
- CCNA1, CDKN1A, CNBP, DYNLL1, EPHA1, HDGF, IGFBP1, IGFBP3, IL7R, MAP2K1, SHB, ZEB1, ZNF148, ZNF91 (PMID 12154049)
- ABCC3, ABCC5, AREG, CCNA2, CTSD, DLEU2, FOS, IGFBP4, IRS1, MYC, PGR, WNT2 (PMID 15072547)
- BCL2L1, CA2, FGF7P6, FLNA, MALL, SYMPK (PMID 19698761)
- BIK, CARD6, GRM4, SOCS2, TLR2, TP63 (PMID 23373633)
- APOD, ARNT2, CD24, CTSH, NR4A1 (PMID 16514628)
- NRF1, TFAM (PMID 22105178)
- SERPINB9, TFF1 (PMID 14617632)
- TRIM25, VEGFA (PMID 19148513)
- CDH1 (PMID 19593637)
- CYP19A1 (PMID 19549922)
- CYP3A4 (PMID 29285606)
- HSPB1 (PMID 11174852)
- MIR21 (PMID 19264808)
- OLFM4 (PMID 21048224)

The compound results in decreased expression of mRNA:
- AHNAK, AREG, ASNS, AURKA, CBX1, CENPA, CLSTN1, COPB2, DDX21, DDX3Y, DHX9, DNAJA1, EIF2S1, EIF5, ELOB, ELOVL5, FLNC, FYTTD1, GOLGA5, HMGB1, HNRNPA2B1, HNRNPH1, HNRNPU, HSP90AB1, HSP90B1, HSPA4, HSPA8, HSPD1, IFRD1, ILRUN, IQGAP1, KIF20A, KPNA2, KPNB1, MATR3, MGP, NARS1, NCAPH, NUCLEOLIN, NPM1, NUS1, PCLAF, POLR2B, PPM1D, PRKDC, PSMD14, PSMD6, PSME4, RACGAP1, RAP1A, RBBP7, RPL6, RRM1, SFPQ, SLC26A2, SLC39A6, SON, SRSF1, STAT1, STK26, STMN1, TAF9, TARS1, TFF1, THBS2, TMPO, TNPO1, TOP1, TOP2B, TRAK2, TXNRD1, UNG, USP32, XPO1, XRCC5 (PMID 16514628)
- ADA, ASCL1, CDH11, COL4A6, DNAAF9, FN1, HSPA2, KCNN4, MALL, SLC1A1, SPTBN1, SVIL, TFAP2A (PMID 19901195)
- ABAT, DNAJC12, GALNT6, MEGF9, MYLIP, NAT9, PDCD4, SOX9, STS (PMID 16849584)
- CCN3, CSTA, EFNA1, ERBB2, MMP15, PCNA, TACC1, UGT1A1, ZNF217 (PMID 15072547)
- COL4A3, FAIM2, IL1A, LCK, PAX7, PRODH (PMID 23373633)
- BCL2, CCNE2, DDX27, RNF114, ZWINT (PMID 19698761)
- CYP2A6, SLC10A1 (PMID 29285606)
- CD36 (PMID 27358406)
- PGR (PMID 27159275)

The compound results in increased expression of protein:
- TRIM25, VEGFA (PMID 19148513)
- ABCB1 (PMID 35753429)
- CCN2 (PMID 19153601)
- CDH1 (PMID 19593637)
- CDKN1B (PMID 15665275)
- ESR1 (PMID 19244106)
- FOS (PMID 19935718)
- IER3 (PMID 16849584)
- NANOG (PMID 27581495)

The compound results in decreased activity of protein:
- CYP1B1, CYP3A4, CYP3A5 (PMID 12419016)
- PTPN11, PTPN6 (PMID 17272397)
- AR (PMID 9846162)
- CYP2C8 (PMID 29285606)
- ESR1 (PMID 14754635)
- ESRRG (PMID 15149736)

The compound results in increased activity of protein:
- ESR1, ESR2 (PMID 28704378)
- AHR (PMID 19901195)
- CYP3A4 (PMID 29285606)
- GPER1 (PMID 19153601)
- NR1I2 (PMID 15885729)

The compound results in decreased expression of protein:
- CCND1 (PMID 15665275)
- CD36 (PMID 27358406)
- GJA1 (PMID 29180066)
- TACC1 (PMID 18984771)
- VDR (PMID 8593782)

The compound results in increased phosphorylation of protein:
- AKT1, MAPK1, MAPK3 (PMID 19549922)
- JUN (PMID 19935718)

The compound binds to protein:
- ESR1 (PMID 10397250)
- ESR2 (PMID 17203231)
- ESRRG (PMID 17964775)
- SHBG (PMID 25349334)

The compound results in increased secretion of protein:
- PTHLH (PMID 9790998)
- VEGFA (PMID 19828145)

The compound results in increased cleavage of protein:
- CCNE1 (PMID 23624423)

The compound affects the folding of protein:
- ESR1 (PMID 18678925)

The compound affects the expression of protein:
- ESR2 (PMID 15721411)

The compound binds to protein mutant form:
- ESRRA (PMID 11447273)

The compound results in decreased secretion of protein:
- FLT1 (PMID 19828145)

Interactions in context:
- ABCB1 protein results in decreased susceptibility to the compound (PMID 34213887)
- [ALB protein co-treated with the compound] results in increased expression of ABCB1 protein (PMID 35753429)
- the compound inhibits the reaction [Estrogens results in decreased expression of ABCC5 mRNA] (PMID 21233418)
- the compound inhibits the reaction [Estrogens results in decreased expression of ABCG1 mRNA] (PMID 21233418)
- the compound inhibits the reaction [Estrogens results in decreased expression of ABHD17C mRNA] (PMID 21233418)
- the compound inhibits the reaction [Estrogens results in decreased expression of ACKR3 mRNA] (PMID 21233418)
- the compound inhibits the reaction [Estrogens results in increased expression of ADCY9 mRNA] (PMID 21233418)
- the compound promotes the reaction [AHR protein binds to ARNT protein] (PMID 19901195)
- the compound promotes the reaction [AHR protein binds to CYP1A1 promoter] (PMID 19901195)
- AK2 results in decreased susceptibility to the compound (PMID 21233418)
- AK5 results in decreased susceptibility to the compound (PMID 21233418)
- AKT1 protein results in decreased susceptibility to the compound (PMID 18351453)
- AKT2 protein results in decreased susceptibility to the compound (PMID 18351453)
- the compound inhibits the reaction [Estrogens results in decreased expression of ALAD mRNA] (PMID 21233418)
- the compound inhibits the reaction [Estrogens results in increased expression of AMD1 mRNA] (PMID 21233418)
- the compound inhibits the reaction [Estrogens results in decreased expression of ANK3 mRNA] (PMID 21233418)
- the compound inhibits the reaction [[6-fluorotestosterone co-treated with Norgestrel] binds to and results in increased activity of AR protein] (PMID 33049310)
- ARID5A protein inhibits the reaction [the compound results in increased activity of ESR1 protein] (PMID 15941852)
- GPER1 protein affects the reaction [the compound results in increased expression of ATF3 mRNA] (PMID 19153601)
- the compound inhibits the reaction [Estrogens results in decreased expression of ATP8B2 mRNA] (PMID 21233418)
- ATR results in decreased susceptibility to the compound (PMID 21233418)
- AURKA results in decreased susceptibility to the compound (PMID 21233418)
- the compound inhibits the reaction [Estrogens results in decreased expression of AXUD1 mRNA] (PMID 21233418)
- BAP1 gene affects the susceptibility to the compound (PMID 21482774)
- the compound inhibits the reaction [Estrogens results in decreased expression of BBS5 mRNA] (PMID 21233418)
- BCAR1 protein results in decreased susceptibility to the compound (PMID 18351453)
- the compound inhibits the reaction [Estrogens results in decreased expression of BCAR3 mRNA] (PMID 21233418)
- BCAR3 protein results in decreased susceptibility to the compound (PMID 18351453)
- [annonacin co-treated with the compound] results in decreased expression of BCL2 protein (PMID 21840388)
- the compound inhibits the reaction [Estrogens results in decreased expression of BCL3 mRNA] (PMID 21233418)
- the compound inhibits the reaction [Estrogens results in decreased expression of BCL9L mRNA] (PMID 21233418)
- GPER1 protein affects the reaction [the compound results in increased expression of BHLHE40 mRNA] (PMID 19153601)
- BLK results in decreased susceptibility to the compound (PMID 21233418)
- the compound inhibits the reaction [Estrogens results in decreased expression of BLNK mRNA] (PMID 21233418)
- the compound inhibits the reaction [Estrogens results in increased expression of BLVRB mRNA] (PMID 21233418)
- the compound inhibits the reaction [Estrogens results in decreased expression of BMP7 mRNA] (PMID 21233418)
- the compound inhibits the reaction [Estrogens results in increased expression of BOD1 mRNA] (PMID 21233418)
- the compound inhibits the reaction [Estrogens results in increased expression of BOP1 mRNA] (PMID 21233418)
- [BRAF protein co-treated with the compound] results in increased expression of and results in increased activity of EGR1 protein (PMID 25645941)
- [BRAF protein co-treated with the compound] results in increased phosphorylation of MAPK1 protein (PMID 25645941)
- [BRAF protein co-treated with the compound] results in increased phosphorylation of MAPK3 protein (PMID 25645941)
- BRD2 results in decreased susceptibility to the compound (PMID 21233418)
- the compound inhibits the reaction [Estrogens results in decreased expression of BTG1 mRNA] (PMID 21233418)
- the compound inhibits the reaction [Estrogens results in increased expression of C19ORF48P mRNA] (PMID 21233418)
- the compound inhibits the reaction [Estrogens results in increased expression of C1ORF226 mRNA] (PMID 21233418)
- the compound inhibits the reaction [Estrogens results in increased expression of CA12 mRNA] (PMID 21233418)
- CALM3 results in decreased susceptibility to the compound (PMID 21233418)
- CAMK1 results in decreased susceptibility to the compound (PMID 21233418)
- the compound inhibits the reaction [Estrogens results in increased expression of CAP2 mRNA] (PMID 21233418)
- the compound inhibits the reaction [Estrogens results in increased expression of CCDC88C mRNA] (PMID 21233418)
- GPER1 protein affects the reaction [the compound results in increased expression of CCN1 mRNA] (PMID 19153601)
- CCN2 protein affects the susceptibility to the compound (PMID 19153601)
- GPER1 protein affects the reaction [the compound results in increased expression of CCN2 mRNA] (PMID 19153601)
- [the compound co-treated with Lapatinib] results in decreased expression of CCND1 protein (PMID 15665275)
- the compound inhibits the reaction [Estrogens results in increased expression of CCND1 mRNA] (PMID 21233418)
- [the compound co-treated with Lapatinib] promotes the reaction [CDKN1B protein binds to and results in decreased activity of [CCNE1 protein binds to CDK2 protein]] (PMID 15665275)
- the compound promotes the reaction [CDKN1B protein binds to and results in decreased activity of [CCNE1 protein binds to CDK2 protein]] (PMID 15665275)
- GPER1 protein affects the reaction [the compound results in increased cleavage of CCNE1 protein] (PMID 23624423)
- U 0126 inhibits the reaction [the compound results in increased cleavage of CCNE1 protein] (PMID 23624423)
- the compound inhibits the reaction [Estrogens results in decreased expression of CCNG2 mRNA] (PMID 21233418)
- the compound inhibits the reaction [2-(2-amino-3-methoxyphenyl)-4H-1-benzopyran-4-one results in increased expression of CD36 protein] (PMID 27358406)
- the compound inhibits the reaction [PPARG protein binds to CD36 promoter] (PMID 27358406)
- the compound inhibits the reaction [PPARG protein results in increased expression of CD36 mRNA] (PMID 27358406)
- the compound inhibits the reaction [Rosiglitazone results in increased expression of CD36 mRNA] (PMID 27358406)
- the compound inhibits the reaction [Rosiglitazone results in increased expression of CD36 protein] (PMID 27358406)
- the compound inhibits the reaction [Troglitazone results in increased expression of CD36 protein] (PMID 27358406)
- the compound inhibits the reaction [U 0126 results in increased expression of CD36 protein] (PMID 27358406)
- the compound inhibits the reaction [Estrogens results in increased expression of CDC6 mRNA] (PMID 21233418)
- the compound inhibits the reaction [Estrogens results in increased expression of CDCA7 mRNA] (PMID 21233418)
- 2-(2-amino-3-methoxyphenyl)-4H-1-benzopyran-4-one inhibits the reaction [[the compound co-treated with EGF protein] results in increased expression of CDH1 protein] (PMID 19593637)
- 2-(2-amino-3-methoxyphenyl)-4H-1-benzopyran-4-one inhibits the reaction [the compound results in increased expression of CDH1 protein] (PMID 19593637)
- [the compound co-treated with EGF protein] results in increased expression of CDH1 mRNA (PMID 19593637)
- [the compound co-treated with EGF protein] results in increased expression of CDH1 protein (PMID 19593637)
- the compound promotes the reaction [ESR1 protein binds to CDH1 promoter] (PMID 19593637)
- AG 1879 inhibits the reaction [[the compound co-treated with EGF protein] results in increased expression of CDH1 protein] (PMID 19593637)
- AG 1879 inhibits the reaction [the compound results in increased expression of CDH1 protein] (PMID 19593637)
- Fulvestrant inhibits the reaction [[the compound co-treated with EGF protein] results in increased expression of CDH1 protein] (PMID 19593637)
- Fulvestrant inhibits the reaction [the compound results in increased expression of CDH1 protein] (PMID 19593637)
- Plicamycin inhibits the reaction [the compound promotes the reaction [ESR1 protein binds to CDH1 promoter]] (PMID 19593637)
- CDK1 results in decreased susceptibility to the compound (PMID 21233418)
- CDK9 results in decreased susceptibility to the compound (PMID 21233418)
- the compound inhibits the reaction [Estrogens results in decreased expression of CDKN1A mRNA] (PMID 21233418)
- [the compound co-treated with Lapatinib] results in increased expression of CDKN1B protein (PMID 15665275)
- the compound inhibits the reaction [Estrogens results in decreased expression of CDKN2B mRNA] (PMID 21233418)
- the compound inhibits the reaction [Estrogens results in increased expression of CDT1 mRNA] (PMID 21233418)
- GPER1 protein affects the reaction [the compound results in increased expression of CEBPD mRNA] (PMID 19153601)
- the compound inhibits the reaction [Estrogens results in decreased expression of CGN mRNA] (PMID 21233418)
- the compound inhibits the reaction [Estrogens results in increased expression of CISH mRNA] (PMID 21233418)
- CKB results in decreased susceptibility to the compound (PMID 21233418)
- CKMT1B results in decreased susceptibility to the compound (PMID 21233418)
- the compound inhibits the reaction [Estrogens results in decreased expression of CLIP1 mRNA] (PMID 21233418)
- the compound inhibits the reaction [Estrogens results in decreased expression of CLK4 mRNA] (PMID 21233418)
- CLPP gene affects the susceptibility to the compound (PMID 21482774)
- the compound inhibits the reaction [3-(2-hydroxy-4-(1,1-dimethylheptyl)phenyl)-4-(3-hydroxypropyl)cyclohexanol binds to CNR1 protein] (PMID 27936172)
- the compound inhibits the reaction [3-(2-hydroxy-4-(1,1-dimethylheptyl)phenyl)-4-(3-hydroxypropyl)cyclohexanol binds to CNR2 protein] (PMID 27936172)
- the compound inhibits the reaction [Guanosine 5'-O-(3-Thiotriphosphate) binds to CNR2 protein] (PMID 27936172)
- the compound inhibits the reaction [Estrogens results in decreased expression of COA1 mRNA] (PMID 21233418)
- the compound inhibits the reaction [Estrogens results in decreased expression of CRIM1 mRNA] (PMID 21233418)
- the compound inhibits the reaction [Estrogens results in decreased expression of CSH1 mRNA] (PMID 21233418)
- the compound inhibits the reaction [Estrogens results in decreased expression of CTDSP1 mRNA] (PMID 21233418)
- the compound inhibits the reaction [Estrogens results in increased expression of CUEDC1 mRNA] (PMID 21233418)
- the compound inhibits the reaction [Estradiol results in increased secretion of CXCL12 protein] (PMID 20549624)
- the compound inhibits the reaction [Estrogens results in increased expression of CXCL12 mRNA] (PMID 21233418)
- CYP19A1 protein results in increased metabolism of the compound (PMID 29285606)
- [CYP19A1 protein results in increased metabolism of the compound] which results in increased abundance of the compound metabolite (PMID 29285606)
- 3'-methoxy-4'-nitroflavone inhibits the reaction [the compound results in increased expression of CYP1A1 mRNA] (PMID 19901195)
- the compound inhibits the reaction [Tetrachlorodibenzodioxin promotes the reaction [ESR1 protein binds to CYP1A1 promoter]] (PMID 19460354)
- the compound inhibits the reaction [Tetrachlorodibenzodioxin results in increased activity of CYP1A1 protein] (PMID 18493746)
- alpha-naphthoflavone inhibits the reaction [the compound results in increased expression of CYP1A1 mRNA] (PMID 19901195)
- CYP1A1 protein results in increased metabolism of the compound (PMID 29285606)
- [CYP1A1 protein results in increased metabolism of the compound] which results in increased abundance of the compound metabolite (PMID 29285606)
- Dactinomycin inhibits the reaction [the compound results in increased expression of CYP1A1 mRNA] (PMID 19901195)
- CYP1A2 protein results in increased metabolism of the compound (PMID 29285606)
- [CYP1A2 protein results in increased metabolism of the compound] which results in increased abundance of the compound metabolite (PMID 29285606)
- the compound inhibits the reaction [Tetrachlorodibenzodioxin promotes the reaction [ESR1 protein binds to CYP1B1 promoter]] (PMID 19460354)
- the compound inhibits the reaction [Estradiol results in increased expression of CYP2A6 mRNA] (PMID 17646279)
- CYP2B6 protein results in increased metabolism of the compound (PMID 29285606)
- [CYP2B6 protein results in increased metabolism of the compound] which results in increased abundance of the compound metabolite (PMID 29285606)
- CYP2C19 protein results in increased metabolism of the compound (PMID 29285606)
- CYP2C8 protein results in increased metabolism of the compound (PMID 29285606)
- CYP2C9 protein results in increased metabolism of the compound (PMID 29285606)
- CYP2D6 protein results in increased metabolism of the compound (PMID 29285606)
- [CYP2D6 protein results in increased metabolism of the compound] which results in increased abundance of the compound metabolite (PMID 29285606)
- CYP3A4 protein results in increased metabolism of the compound (PMID 29285606)
- [CYP3A4 protein results in increased metabolism of the compound] which results in increased abundance of the compound metabolite (PMID 29285606)
- [CYP3A4 protein results in increased metabolism of Tamoxifen] which results in increased abundance of the compound (PMID 20507880)
- CYP3A5 protein results in increased metabolism of the compound (PMID 29285606)
- [CYP3A5 protein results in increased metabolism of the compound] which results in increased abundance of the compound metabolite (PMID 29285606)
- the compound inhibits the reaction [Estrogens results in increased expression of CYP4F22 mRNA] (PMID 21233418)
- GPER1 protein affects the reaction [the compound results in increased expression of DDIT3 mRNA] (PMID 19153601)
- GPER1 protein affects the reaction [the compound results in increased expression of DDIT4 mRNA] (PMID 19153601)
- the compound inhibits the reaction [Estrogens results in increased expression of DDX10 mRNA] (PMID 21233418)
- the compound inhibits the reaction [Estrogens results in increased expression of DDX21 mRNA] (PMID 21233418)
- the compound inhibits the reaction [Estrogens results in increased expression of DHX33 mRNA] (PMID 21233418)
- the compound inhibits the reaction [Estrogens results in decreased expression of DIXDC1 mRNA] (PMID 21233418)
- the compound inhibits the reaction [Estrogens results in increased expression of DKC1 mRNA] (PMID 21233418)
- DNAH2 results in decreased susceptibility to the compound (PMID 21233418)
- GPER1 protein affects the reaction [the compound results in increased expression of DUSP1 mRNA] (PMID 19153601)
- GPER1 protein affects the reaction [the compound results in increased expression of DUSP4 mRNA] (PMID 19153601)
- GPER1 protein affects the reaction [the compound results in increased expression of DUSP5 mRNA] (PMID 19153601)
- the compound inhibits the reaction [Estrogens results in increased expression of E2F4 mRNA] (PMID 21233418)
- the compound inhibits the reaction [Estrogens results in increased expression of ECE2 mRNA] (PMID 21233418)
- EDF1 gene affects the susceptibility to the compound (PMID 21482774)
- GPER1 protein affects the reaction [the compound results in increased expression of EDN1 mRNA] (PMID 19153601)
- GPER1 protein affects the reaction [the compound results in increased expression of EDN2 mRNA] (PMID 19153601)
- the compound inhibits the reaction [Estrogens results in increased expression of EEIG1 mRNA] (PMID 21233418)
- the compound inhibits the reaction [Estrogens results in decreased expression of EFNA1 mRNA] (PMID 21233418)
- EGFR protein results in decreased susceptibility to the compound (PMID 18351453)
- EGFR results in decreased susceptibility to the compound (PMID 21233418)
- GPER1 protein affects the reaction [the compound results in increased expression of EGR1 mRNA] (PMID 19153601)
- the compound inhibits the reaction [Estrogens results in increased expression of EGR3 mRNA] (PMID 21233418)
- the compound inhibits the reaction [Estrogens results in increased expression of ELOVL2 mRNA] (PMID 21233418)
- the compound inhibits the reaction [Estrogens results in decreased expression of ENC1 mRNA] (PMID 21233418)
- ENO1 mRNA results in decreased susceptibility to the compound (PMID 19655245)
- the compound inhibits the reaction [Estrogens results in decreased expression of EPB41L4A mRNA] (PMID 21233418)
- the compound inhibits the reaction [Estrogens results in decreased expression of EPS8 mRNA] (PMID 21233418)
- the compound inhibits the reaction [beta-hexachlorocyclohexane promotes the reaction [ERBB2 protein binds to ERBB3 protein]] (PMID 12439862)
- the compound inhibits the reaction [Estrogens results in decreased expression of ERBB2 mRNA] (PMID 21233418)
- ERBB2 results in decreased susceptibility to the compound (PMID 21233418)
- GPER1 protein affects the reaction [the compound results in increased expression of ERRFI1 mRNA] (PMID 19153601)
- 4-hydroxy-N-desmethyltamoxifen inhibits the reaction [[Tamoxifen co-treated with N-desmethyltamoxifen co-treated with the compound] results in increased stability of ESR1 protein] (PMID 19244106)
- the compound binds to and affects the activity of ESR1 protein (PMID 18976723)
- the compound binds to and affects the folding of ESR1 protein (PMID 27721470)
- the compound binds to and affects the folding of ESR1 protein mutant form (PMID 27721470)
- the compound binds to and results in decreased activity of ESR1 protein (PMID 10614829, 12765246, 15537743)
- [the compound binds to and results in decreased activity of ESR1 protein] which results in decreased susceptibility to Equol (PMID 19427779)
- [the compound binds to and results in decreased activity of ESR1 protein] which results in decreased susceptibility to Genistein (PMID 19427779)
- the compound binds to and results in increased activity of ESR1 protein (PMID 11530281)
- [the compound binds to ESR1 protein] which binds to TFF1 protein (PMID 14617632)
- the compound inhibits the reaction [16 alpha-iodoestradiol binds to ESR1 protein] (PMID 9048584)
- the compound inhibits the reaction [[Arsenic Trioxide results in increased expression of ESR1 protein] which results in increased expression of GREB1 mRNA] (PMID 22558281)
- the compound inhibits the reaction [[Arsenic Trioxide results in increased expression of ESR1 protein] which results in increased expression of TFF1 mRNA] (PMID 22558281)
- the compound inhibits the reaction [bisphenol A results in increased activity of ESR1 protein] (PMID 14709801, 14754635)
- the compound inhibits the reaction [[Chlorpyrifos co-treated with Estradiol] results in increased activity of ESR1 protein] (PMID 26812056)
- the compound inhibits the reaction [ESR1 protein binds to STUB1 protein] (PMID 16037132)
- the compound inhibits the reaction [Estradiol binds to ESR1 protein] (PMID 11751013, 15081572, 9751507)
- the compound inhibits the reaction [[Estradiol co-treated with ESR1 protein] results in increased activity of NCOA2 protein] (PMID 28248286)
- the compound inhibits the reaction [Estradiol results in increased activity of ESR1 protein] (PMID 15885261, 28248286, 30077407)
- the compound inhibits the reaction [Estradiol results in increased expression of ESR1 protein] (PMID 29890199)
- the compound inhibits the reaction [Estradiol results in increased phosphorylation of ESR1 protein] (PMID 31614463)
- the compound inhibits the reaction [[fenarimol co-treated with Estradiol] results in increased activity of ESR1 protein] (PMID 26812056)
- the compound inhibits the reaction [fenarimol results in increased activity of ESR1 protein] (PMID 26812056)
- the compound inhibits the reaction [Glyphosate results in increased expression of ESR1 protein] (PMID 29890199)
- the compound inhibits the reaction [Hexestrol binds to and results in increased activity of ESR1 protein] (PMID 33049310)
- the compound inhibits the reaction [nonylphenol results in increased activity of ESR1 protein] (PMID 14709801, 14754635)
- the compound promotes the reaction [ESR1 protein alternative form binds to ESR1 protein alternative form] (PMID 19233257)
- the compound promotes the reaction [ESR1 protein binds to TFF1 promoter] (PMID 19858209)
- [the compound results in decreased susceptibility to Estradiol] which results in decreased expression of ESR1 protein modified form (PMID 29890199)

Compound: afimoxifene (MeSH C016601)
